Organism: Homo sapiens
Specific function: Binds to zinc finger protein TNFAIP3 and inhibits NF-kappa-B activation induced by tumor necrosis factor, Toll-like receptor 4 (TLR4), interleukin-1 and 12-O-tetradecanoylphorbol-13-acetate. Overexpression inhibits NF-kappa-B-dependent gene expression in response to lipopolysaccharide at a level downstream of TRAF6 and upstream of IKBKB. NF-kappa-B inhibition is independent of TNFAIP3 binding.
Domains: CC2-LZ (PF16516)

Associated metabolites:
Lipopolysaccharide

Gene Ontology:
Biological process: protein deubiquitination; negative regulation of I-kappaB kinase/NF-kappaB cascade; toll-like receptor 4 signaling pathway; MyD88-independent toll-like receptor signaling pathway; cellular response to lipopolysaccharide; inflammatory response; positive regulation of transcription from RNA polymerase II promoter
Cellular component: cytosol
Molecular function: polyubiquitin binding

References:
PMID 14702039, PMID 15815621, PMID 15489334, PMID 11345586, PMID 17088249, PMID 18212736

Protein: TNFAIP3-interacting protein 3 (gene TNIP3, UniProt Q96KP6, HMDBP13851); also called A20-binding inhibitor of NF-kappa-B activation 3, Listeria-induced gene protein, ABIN-3